BioModels BIOMD0000000005: Tyson1991 - Cell Cycle 6 var

Organism: Opisthokonta
Publication: PMID 1831270
Annotated as: KEGG sce04111, GO:0000278, Reactome REACT_152

Tyson1991 - Cell Cycle 6 var
Mathematical model of the interactions of cdc2 and cyclin.
This model is described in the article:
Modeling the cell division cycle: cdc2 and cyclin interactions.
Tyson JJ.
Proc. Natl. Acad. Sci. U.S.A. 1991; 88(16); 7328-32
Abstract:
The proteins cdc2 and cyclin form a heterodimer (maturation promoting factor) that controls the major events of the cell cycle. A mathematical model for the interactions of cdc2 and cyclin is constructed. Simulation and analysis of the model show that the control system can operate in three modes: as a steady state with high maturation promoting factor activity, as a spontaneous oscillator, or as an excitable switch. We associate the steady state with metaphase arrest in unfertilized eggs, the spontaneous oscillations with rapid division cycles in early embryos, and the excitable switch with growth-controlled division cycles typical of nonembryonic cells.

Compartments: cell (size 1) GO:0005623

Species
- EmptySet: initial 0; fixed
- cdc2k: symbol C2; initial 0; UniProt P04551 cdc2
- cdc2k-P: symbol CP; initial 0.75; UniProt P04551 cdc2
- p-cyclin_cdc2: symbol M; initial 0; UniProt P04551 cdc2; InterPro IPR006670
- p-cyclin_cdc2-p: symbol pM; initial 0.25; UniProt P04551 cdc2; InterPro IPR006670
- cyclin: symbol Y; initial 0; InterPro IPR006670
- p-cyclin: symbol YP; initial 0; InterPro IPR006670
- total_cyclin: symbol YT; fixed; InterPro IPR006670
- total_cdc2: symbol CT; fixed; UniProt P04551 cdc2

Reactions
1. cyclin_cdc2k dissociation: p-cyclin_cdc2 => cdc2k + p-cyclin
   rate = cell * k6 * M
   with k6 = 1
   Reactome REACT_6308, GO:0000079
2. cdc2k phosphorylation: cdc2k => cdc2k-P
   rate = cell * C2 * k8notP
   with k8notP = 1e+06
   EC 2.7.11.1, GO:0006468
3. cdc2k dephosphorylation: cdc2k-P => cdc2k
   rate = cell * CP * k9
   with k9 = 1000
   EC 3.1.3.16, GO:0006470
4. cyclin cdc2k-p association: cdc2k-P + cyclin => p-cyclin_cdc2-p
   rate = cell * CP * k3 * Y
   with k3 = 200
   Reactome REACT_6216, Reactome REACT_6308
5. deactivation of cdc2 kinase: p-cyclin_cdc2 => p-cyclin_cdc2-p
   rate = cell * k5notP * M
   with k5notP = 0
   EC 2.7.10.2, GO:0006468, GO:0045736, Reactome REACT_3178, Reactome REACT_6327
6. cyclin biosynthesis: EmptySet => cyclin
   rate = cell * k1aa
   with k1aa = 0.015
   GO:0006412
7. default degradation of cyclin: cyclin => EmptySet
   rate = cell * k2 * Y
   with k2 = 0
   GO:0008054
8. cdc2 kinase triggered degration of cyclin: p-cyclin => EmptySet
   rate = cell * k7 * YP
   with k7 = 0.6
   GO:0008054
9. activation of cdc2 kinase: p-cyclin_cdc2-p => p-cyclin_cdc2
   modifier: total_cdc2 (lowers the rate)
   rate = cell * pM * (k4prime + k4 * (M / CT)^2)
   with k4 = 180, k4prime = 0.018
   Reactome REACT_6257, Reactome REACT_6175, Reactome REACT_6294, EC 3.1.3.16, GO:0006470, GO:0045737

Rules and equations
- YT = Y + YP + M + pM
- CT = C2 + CP + M + pM